Organism: Cenarchaeum symbiosum (strain A)

Sub-pathway: L-isoleucine from 2-oxobutanoate
Step 2 of 4: Ketol-acid reductoisomerase (NADP(+)), gene ilvC (CENSYa_1385), UniProt A0RXE1, EC 1.1.1.86
  (2R)-2,3-dihydroxy-3-methylbutanoate + NADP(+) = (2S)-2-acetolactate + NADPH + H(+) [RHEA:22068]
  (2R,3R)-2,3-dihydroxy-3-methylpentanoate + NADP(+) = (S)-2-ethyl-2-hydroxy-3-oxobutanoate + NADPH + H(+) [RHEA:13493]
  Cofactors: Mg(2+)
  Function: Involved in the biosynthesis of branched-chain amino acids (BCAA). Catalyzes an alkyl-migration followed by a ketol-acid reduction of (S)-2-acetolactate (S2AL) to yield (R)-2,3-dihydroxy-isovalerate. In the isomerase reaction, S2AL is rearranged via a Mg-dependent methyl migration to produce 3-hydroxy-3-methyl-2-ketobutyrate (HMKB). In the reductase reaction, this 2-ketoacid undergoes a metal-dependent reduction by NADPH to yield (R)-2,3-dihydroxy-isovalerate.
  Evidence for the pathway: by sequence model

Pathway: L-isoleucine biosynthesis (amino-acid biosynthesis) in Cenarchaeum symbiosum (strain A).
